Regulated entity: ZYX
Type: protein
Organism: Homo sapiens
Identifier: Q15942
Protein name: Zyxin

Curated causal relations that act on it:
1. CDK1 (Cyclin-dependent kinase 1) up-regulates the activity of ZYX by phosphorylation.
  Evidence (PMID 10831611; Homo sapiens): As predicted by our hypothesis, the Cdc2 dependent phosphorylation has been shown to allow the full-length zyxin to interact with h-warts and LATS1 (XREF_FIG A). Phosphorylation of Zyxin by Cdc2 Regulates Binding to h-warts and LATS1.
2. AKT (protein family: AKT1, AKT2, AKT3) down-regulates ZYX by phosphorylation at Ser142 (PQPREKVsSIDLEID).
  Evidence (PMID 17572661; Homo sapiens): Akt binds and phosphorylates zyxin on serine 142, leading to its association with acinus zyxin is a substrate of caspases, but akt phosphorylation fails to protect its proteolytic degradation
3. AKT1 (RAC-alpha serine/threonine-protein kinase) down-regulates ZYX by phosphorylation at Ser142 (PQPREKVsSIDLEID).
  Evidence (PMID 17572661; Homo sapiens): Akt binds and phosphorylates zyxin on serine 142, leading to its association with acinus zyxin is a substrate of caspases, but akt phosphorylation fails to protect its proteolytic degradation